Pathway figure: O-linked N-acetylglucosamine (O-GlcNAc) modification of proteins in diabetic cardiovascular complications
Paper: Role of O-linked N-acetylglucosamine (O-GlcNAc) modification of proteins in diabetic cardiovascular complications. John C. Chatham, et al. Curr Opin Pharmacol. ;57:1-12. PMC9027139, F1
Candidate Homo sapiens genes, from OCR of the figure and alias matching: GALK2, NAGK, UAP1, OGT
Candidate Mus musculus genes, from OCR of the figure and alias matching: Galk2, Nagk, epi, Uap1, Ogt, Oga, H20

Caption: Schematic illustrating the hexosamine biosynthesis pathway (HBP) and protein O-GlcNAc turnover. Following its entry into the cell glucose is metabolized to fructose-6-phosphate, which is the branch point between the HBP and glycolysis. L-Glutamine: D-fructose-6-phosphate amidotransferase (GFAT), which regulates glucose entry into the HBP, converts fructose-6-phosphate to glucosamine-6-phosphate. Subsequent metabolism by glucosamine 6-phosphate N-acetyltransferase (Emeg32), Phosphoacetylglucosamine mutase (Agm1) and UDP-N-acetylglucosamine pyrophosphorylase (Uap1) leads to the synthesis of uridine-diphosphate-N-acetylglucosamine (UDP-GlcNAc). UDP-GlcNAc is the obligate sugar donor for (O-GlcNAc transferase (OGT) which catalyzes the formation of O-linked β-N-acetylglucosamine (O-GlcNAc)-modification on ser/thr residues of proteins. The removal of O-GlcNAc from the proteins is catalyzed by β-N-acetylglucosaminidase (OGA) resulting in unmodified proteins and free GlcNAc, which can re-enter the HBP following its phosphorylation to GlcNAc-6-Phosphate by N-acetylglucosamine kinase (NAGK). There is also a multi-step process where GalNAc is metabolized to UDP-GalNAc before subsequent conversion to UDP-GlcNAc by an epimerase.
